MNXR169292: linoleate 13S-lipoxygenase

Reaction: 13-hydroperoxy-(9Z,11E)-octadecadienoate = (9Z,12Z)-octadecadienoate + O2
Mass and charge balanced.
Compounds:
- 13-hydroperoxy-(9Z,11E)-octadecadienoate (MNXM1104178; chebi:90823), C18H31O4, charge -1, SMILES CCCCCC(/C=C/C=C\CCCCCCCC(=O)[O-])OO
- (9Z,12Z)-octadecadienoate (MNXM1108069; chebi:30245), C18H31O2, charge -1, SMILES CCCCC/C=C\C/C=C\CCCCCCCC(=O)[O-]
- O2 (MNXM735438; chebi:15379), O2, charge 0, SMILES O=O
EC numbers: 1.13.11.12 (linoleate 13S-lipoxygenase)

The same reaction in each source database:
- Rhea 48848: (9Z,12Z)-octadecadienoate + O2 = 13-hydroperoxy-(9Z,11E)-octadecadienoate
- SABIO-RK 14855: O2 + Linoleate = 13-HPODE
